BBS9 (Homo sapiens): relations recorded in Comparative Toxicogenomics Database
Pathway Commons computed the links between genes from records about chemicals. Many just mean that two genes share a chemical or a treatment in the cited papers.

BBS9 has its expression controlled by NOG [PMID 27188386].
BBS9 is affected by (-)-demecolcine [PMID 23649840]; 4,4'-sulfonyldiphenol [PMID 31601247]; 5-aza-2'-deoxycytidine [PMID 23300844]; Arsenic [PMID 25304211]; Arsenic Trioxide [PMID 20458559]; CGP 52608 [PMID 28238834]; N,N,N',N'-tetrakis(2-pyridylmethyl)ethylenediamine [PMID 12756304]; O-methyleugenol [PMID 32234424]; aflatoxin B1 [PMID 20106945, 21641981, 22100608, 30157460, 33354967]; aflatoxin M1 [PMID 30928695]; aristolochic acid A [PMID 33212167]; belinostat [PMID 26272509, 27188386]; benzo[a]pyrene [PMID 20106945, 20498004, 21632981, 26238291]; benzo[a]pyrene diol epoxide I [PMID 26238291]; bisphenol A [PMID 25181051, 27685785, 29275510, 31601247]; cadmium atom [PMID 35301059]; cisplatin [PMID 23300844, 27392435, 27594783]; cobalt dichloride [PMID 19320972]; copper(II) sulfate [PMID 19549813]; cyclosporin A [PMID 20106945, 25562108]; dorsomorphin [PMID 27188386]; entinostat [PMID 26272509, 27188386]; ethyl methanesulfonate [PMID 23649840]; formaldehyde [PMID 23649840]; fulvestrant [PMID 31601247].
BBS9 is affected by mercury dibromide [PMID 26272509, 27188386]; methyl methanesulfonate [PMID 23649840]; methylmercury chloride [PMID 23179753, 28001369]; pentanal [PMID 26079696]; phenylmercury acetate [PMID 26272509, 27188386]; potassium chromate [PMID 22714537]; quercetin [PMID 21632981]; trichostatin A [PMID 28542535]; valproic acid [PMID 19101580, 23179753, 24383497, 24935251, 25979313, 26272509 and 3 more]; zinc sulfate [PMID 12756304].
BBS9 is in a complex with RORA.